SPON1 (spondin 1, extracellular matrix protein)
Signalling relations curated in SPIKE. Organism: Homo sapiens.

- Interacts with: APPL2 [PMID 14983046]